Pathway: ectoine biosynthesis
Organism: Streptomyces avermitilis (strain ATCC 31267 / DSM 46492 / JCM 5070 / NBRC 14893 / NCIMB 12804 / NRRL 8165 / MA-4680)

Class: Amine and polyamine biosynthesis

Sub-pathway: L-ectoine from L-aspartate 4-semialdehyde
Step 1 of 3: Diaminobutyrate--2-oxoglutarate transaminase, gene ectB (SAV_6397), UniProt Q829L4, EC 2.6.1.76
  L-2,4-diaminobutanoate + 2-oxoglutarate = L-aspartate 4-semialdehyde + L-glutamate [RHEA:11160]
  Cofactors: pyridoxal 5'-phosphate
Step 2 of 3: L-2,4-diaminobutyric acid acetyltransferase, gene ectA (SAV_6398), UniProt Q829L3, EC 2.3.1.178
  L-2,4-diaminobutanoate + acetyl-CoA = (2S)-4-acetamido-2-aminobutanoate + CoA + H(+) [RHEA:16901]
  Function: Catalyzes the acetylation of L-2,4-diaminobutyrate (DABA) to gamma-N-acetyl-alpha,gamma-diaminobutyric acid (ADABA) with acetyl coenzyme A.
Step 3 of 3: L-ectoine synthase, gene ectC (SAV_6396), UniProt Q829L5, EC 4.2.1.108
  (2S)-4-acetamido-2-aminobutanoate = L-ectoine + H2O [RHEA:17281]
  Function: Catalyzes the circularization of gamma-N-acetyl-alpha,gamma-diaminobutyric acid (ADABA) to ectoine (1,4,5,6-tetrahydro-2-methyl-4-pyrimidine carboxylic acid), which is an excellent osmoprotectant.
  Evidence for the pathway: by sequence model
